PTK6 Regulates Cell Cycle

Organism: Homo sapiens
Source: Reactome R-HSA-8849470; GO: positive regulation of cell cycle (GO:0045787)

PTK6 promotes cell cycle progression by phosphorylating and inactivating CDK inhibitor CDKN1B (p27) (Patel et al. 2015). PTK6 also negatively modulates CDKN1B expression via regulation of the activity of the FOXO3 (FOXO3A) transcription factor (Chan and Nimnual 2010).
References, PMID: 25733683, 20162673

Part of: Signaling by PTK6

Steps in order:

Step 1: Activated PTK6 binds CDKN1B
Equation: p-Y342-PTK6 + CDKN1B:(CDK4:CCND1,(CDK2:CCNE1)) -> p-Y342-PTK6:CDKN1B:(CDK4:CCND1,(CDK2:CCNE1))
Location: cytosol
Activated PTK6 (BRK) binds to CDKN1B (p27KIP1) that is in a complex with CDK4 and cyclin D1 (CCND1). Since PTK6 increases cyclin E1 (CCNE1) levels downstream of ERBB2 while decreasing CDKN1B levels, PTK6 probably also associates with CDKN1B bound to the complex of CCNE1 and CDK2 (Xiang et al. 2008).
Where:
  p-Y342-PTK6: with O4'-phospho-L-tyrosine at 342
  CDKN1B:(CDK4:CCND1,(CDK2:CCNE1)) = complex of CCND1:CDK4,(CCNE1:CDK2), CDKN1B
  CCND1:CDK4,(CCNE1:CDK2) = any of Cyclin D1:CDK4 complex, CCNE1:CDK2
  Cyclin D1:CDK4 complex = complex of CCND1, Cdk4
  CCNE1:CDK2 = complex of CCNE1, Cdk2
  p-Y342-PTK6:CDKN1B:(CDK4:CCND1,(CDK2:CCNE1)) = complex of p-Y342-PTK6, CDKN1B:(CDK4:CCND1,(CDK2:CCNE1))
References, PMID: 18719096, 25733683
Follows, from another pathway: ERBB2 promotes PTK6 autophosphorylation (in ERBB2 Activates PTK6 Signaling)
Next: step 2

Step 2: PTK6 phosphorylates CDKN1B
Equation: ATP + p-Y342-PTK6:CDKN1B:(CDK4:CCND1,(CDK2:CCNE1)) -> ADP + p-Y88-CDKN1B:(CDK4:CCND1,(CDK2:CCNE1)) + p-Y342-PTK6
Location: cytosol
Enzyme or catalyst: p-Y342-PTK6:CDKN1B:(CDK4:CCND1,(CDK2:CCNE1)), protein tyrosine kinase activity (active unit: p-Y342-PTK6) (EC 2.7.10.2)
PTK6 (BRK) phosphorylates CDKN1B (p27KIP1) bound to the complex of CDK4 and CCND1 (cyclin D1) on tyrosine residue Y88 and possibly other tyrosines (e.g. Y89) (Patel et al. 2015). Based on the finding that PTK6 promotes ERBB2-induced increase in cyclin E1 (CCNE1) levels and decrease in CDKN1B levels (Xiang et al. 2008), and supported by the analogy with other SRC family kinases that phosphorylate CDKN1B (Grimmler et al. 2007), PTK6 is likely to also phosphorylate CDKN1B bound to the complex of CCNE1 and CDK2. Phosphorylation of CDKN1B (p27KIP1) on tyrosine residue Y88 by SRC family kinases dislodges the 3-10 helix of CDKN1B from the active site of CDK2 or CDK4, thus converting CDKN1B from a bound inhibitor to a bound non-inhibitor (Grimmler et al. 2007, Ray et al. 2009).
Where:
  p-Y88-CDKN1B:(CDK4:CCND1,(CDK2:CCNE1)) = complex of CCND1:CDK4,(CCNE1:CDK2), p-Y88-CDKN1B
  p-Y88-CDKN1B: with O4'-phospho-L-tyrosine at 88
References, PMID: 18719096, 17254966, 25733683
Leads on, in another pathway, to: Translocation of CDK4/6:CCND complexes from the cytoplasm to the nucleus (in Cyclin D associated events in G1)

Participating genes (6): CCND1, CCNE1, CDK2, CDK4, CDKN1B, PTK6